Naxd (MGI:MGI:1913353)
GO-CAM causal activity model. Organism: Mus musculus.

Annotated activities:
- Naxd has ATP-dependent NAD(P)H-hydrate dehydratase activity [sequence orthology: GO_REF:0000008]
Other statements:
- Naxd (located in cytosol) [direct assay: PMID 24611804]
- Naxd (located in endoplasmic reticulum) [direct assay: PMID 24611804]
- Naxd (located in mitochondrion) [direct assay: PMID 24611804]
- Naxd (located in mitochondrion) [high throughput direct assay: PMID 18614015]
- Naxd (located in not mitochondrion) [direct assay: PMID 24611804]